Platinum Compounds
Homo sapiens, Comparative Toxicogenomics Database, MeSH D017671

Platinum Compounds results in increased expression of protein:
- ATP7A (PMID 14676106)

Interactions in context:
- BCL2 affects the susceptibility to Platinum Compounds (PMID 21844884)
- ERCC2 affects the susceptibility to Platinum Compounds (PMID 21844884)
- ERCC6 affects the susceptibility to Platinum Compounds (PMID 21844884)
- GSTM1 affects the susceptibility to Platinum Compounds (PMID 21844884)
- [Acridine Orange binds to Platinum Compounds] which results in increased expression of GSTP1 mRNA (PMID 16814760)
- GSTT1 affects the susceptibility to Platinum Compounds (PMID 21844884)
- Paclitaxel inhibits the reaction [TP53 gene mutant form results in decreased susceptibility to Platinum Compounds] (PMID 12440809)
- TP53 affects the susceptibility to Platinum Compounds (PMID 12440809)
- TP53 gene mutant form results in decreased susceptibility to Platinum Compounds (PMID 12440809)

Effects on cell and tissue processes:
- Phytochemicals affects the reaction [Platinum Compounds affects regulation of apoptotic process], in Ovary, Cell Line, Tumor (PMID 24403514)
- Platinum Compounds affects regulation of apoptotic process, in Ovary, Cell Line, Tumor (PMID 24403514)
